BAAT, bile acid CoA:amino acid N-acyltransferase (Homo sapiens)

Lipid-related gene in the LIPID MAPS Proteome Database (LMP000423). Gene ID 570. UniProt Q14032.

Synonyms: BACAT; BAT
Map Location: 9q22.3
EC Number: 2.3.1.65
Summary: The protein encoded by this gene is a liver enzyme that catalyzes the transfer of C24 bile acids from the acyl-CoA thioester to either glycine or taurine, the second step in the formation of bile acid-amino acid conjugates. The bile acid conjugates then act as a detergent in the gastrointestinal tract, which enhances lipid and fat-soluble vitamin absorption. Defects in this gene are a cause of familial hypercholanemia (FHCA). Two transcript variants encoding the same protein have been found for this gene. [provided by RefSeq, Jul 2008]
Biophysicochemical Properties: Kinetic parameters: KM=1.1 mM for taurine toward choloyl-CoA ; KM=2.2 mM for 2-fluoro-beta-alanine toward choloyl-CoA ; KM=5.8 mM for glycine toward choloyl-CoA ; KM=19.3 uM for arachidoyl-CoA ; Vmax=0.33 umol/min/mg enzyme with taurine as substrate for acyltransferase activity ; Vmax=0.19 umol/min/mg enzyme with 2-fluoro-beta-alanine as substrate for acyltransferase activity ; Vmax=0.77 umol/min/mg enzyme with glycine as substrate for acyltransferase activity ; Vmax=223 nmol/min/mg enzyme with arachidoyl-CoA as substrate for acyl-CoA thioesterase activity ;
Catalytic Activity: Choloyl-CoA + glycine = CoA + glycocholate.
Catalytic Activity: Palmitoyl-CoA + H(2)O = CoA + palmitate.
Disease: Familial hypercholanemia (FHCA) [MIM
Function: Involved in bile acid metabolism. In liver hepatocytes catalyzes the second step in the conjugation of C24 bile acids (choloneates) to glycine and taurine before excretion into bile canaliculi. The major components of bile are cholic acid and chenodeoxycholic acid. In a first step the bile acids are converted to an acyl-CoA thioester, either in peroxisomes (primary bile acids deriving from the cholesterol pathway), or cytoplasmic at the endoplasmic reticulum (secondary bile acids). May catalyze the conjugation of primary or secondary bile acids, or both. The conjugation increases the detergent properties of bile acids in the intestine, which facilitates lipid and fat-soluble vitamin absorption. In turn, bile acids are deconjugated by bacteria in the intestine and are recycled back to the liver for reconjugation (secondary bile acids). May also act as an acyl-CoA thioesterase that regulates intracellular levels of free fatty acids. In vitro, catalyzes the hydrolysis of long- and very long-chain saturated acyl-CoAs to the free fatty acid and coenzyme A (CoASH), and conjugates glycine to these acyl-CoAs.
Similarity: Belongs to the C/M/P thioester hydrolase family.
Subcellular Location: Cytoplasm .
Subunit: Monomer.
Tissue Specificity: Expressed in liver, gallbladder mucosa and pancreas. {ECO
KEGG pathways: Bile secretion; Peroxisome; Primary bile acid biosynthesis
GO function: carboxylic ester hydrolase activity (IEA); glycine N-choloyltransferase activity (IDA); long-chain acyl-CoA hydrolase activity (IDA); medium-chain acyl-CoA hydrolase activity (IDA); N-acyltransferase activity (IDA); palmitoyl-CoA hydrolase activity (IEA); receptor binding (IPI); very long chain acyl-CoA hydrolase activity (IDA)
GO process: acyl-CoA metabolic process (IDA); bile acid and bile salt transport (TAS); bile acid biosynthetic process (IDA); bile acid conjugation (IDA); bile acid metabolic process (TAS); fatty acid metabolic process (IEA); glycine metabolic process (IDA); liver development (IEA); organ regeneration (IEA); small molecule metabolic process (TAS); taurine metabolic process (IDA)
GO component: cytosol (IDA); peroxisomal matrix (TAS); peroxisome (IDA)
Domains: Acyl-CoA thioester hydrolase/bile acid-CoA amino acid N-acetyltransferase; Acyl-CoA thioesterase, long chain; Alpha/Beta hydrolase fold; BAAT/Acyl-CoA thioester hydrolase C-terminal